Organism: Alcanivorax borkumensis (strain ATCC 700651 / DSM 11573 / NCIMB 13689 / SK2)

Sub-pathway: chorismate from D-erythrose 4-phosphate and phosphoenolpyruvate
Step 4 of 7: Shikimate dehydrogenase (NADP(+)), gene aroE (ABO_0136), UniProt Q0VTD6, EC 1.1.1.25
  shikimate + NADP(+) = 3-dehydroshikimate + NADPH + H(+) [RHEA:17737]
  Function: Involved in the biosynthesis of the chorismate, which leads to the biosynthesis of aromatic amino acids. Catalyzes the reversible NADPH linked reduction of 3-dehydroshikimate (DHSA) to yield shikimate (SA).
  Evidence for the pathway: by sequence model
Step 7 of 7: Chorismate synthase, gene aroC (ABO_1473), UniProt Q0VPH7, EC 4.2.3.5
  5-O-(1-carboxyvinyl)-3-phosphoshikimate = chorismate + phosphate [RHEA:21020]
  Cofactors: FMNH2
  Evidence for the pathway: by sequence model

Pathway: chorismate biosynthesis (metabolic intermediate biosynthesis) in Alcanivorax borkumensis (strain ATCC 700651 / DSM 11573 / NCIMB 13689 / SK2).
